One subsystem of iSbBS512_1146, a genome-scale metabolic model of Shigella boydii CDC 3083-94: 9 reactions and 10 genes.

1. Glycolaldehyde dehydrogenase, EC 1.2.1.21
   Glycolaldehyde + H2O + NAD+ → Glycolate + 2 H+ + NADH  (cytosol)
   Genes: aldA

2. Formyltetrahydrofolate deformylase, EC 3.5.1.10
   10-Formyltetrahydrofolate + H2O → Formate + H+ + 5,6,7,8-Tetrahydrofolate  (cytosol)
   Genes: purU

3. Formate-tetrahydrofolate ligase, EC 6.3.4.3
   ATP + Formate + 5,6,7,8-Tetrahydrofolate → 10-Formyltetrahydrofolate + ADP + Phosphate  (cytosol)

4. Methenyltetrahydrofolate cyclohydrolase, EC 3.5.4.9, 1.5.1.15
   H2O + 5,10-Methenyltetrahydrofolate ⇌ 10-Formyltetrahydrofolate + H+  (cytosol)
   Genes: folD

5. Glycine Cleavage System, EC 1.4.4.2, 1.8.1.4, 2.1.2.10
   Glycine + NAD+ + 5,6,7,8-Tetrahydrofolate → CO2 + 5,10-Methylenetetrahydrofolate + NADH + Ammonium  (cytosol)
   Genes: gcvH and gcvP and gcvT and lpdA

6. 5,10-methylenetetrahydrofolate reductase (NADH), EC 1.5.1.20
   2 H+ + 5,10-Methylenetetrahydrofolate + NADH → 5-Methyltetrahydrofolate + NAD+  (cytosol)
   Genes: metF

7. Methylenetetrahydrofolate dehydrogenase (NADP), EC 1.5.1.5
   5,10-Methylenetetrahydrofolate + NADP+ ⇌ 5,10-Methenyltetrahydrofolate + NADPH  (cytosol)
   Genes: folD

8. Tetrahydrofolate aminomethyltransferase, EC 2.1.2.10
   H2O + 5,10-Methenyltetrahydrofolate → 5-Formyltetrahydrofolate + H+  (cytosol)
   Genes: glyA

9. Aminomethyltransferase, EC 2.1.2.10
   5-Formyltetrahydrofolate + H+ → H2O + 5,10-Methenyltetrahydrofolate  (cytosol)
   Genes: SbBS512_E3332

Genes: purU, SbBS512_E3332, aldA, gcvH, gcvP, gcvT, lpdA, metF, folD, glyA

Subsystem: Folate Metabolism